2-Hydroxy-6-oxo-6-(2-carboxyphenyl)-hexa-2,4-dienoate + H2O <=> Phthalate + 2-Hydroxy-2,4-pentadienoate
KEGG reaction R07802

[Equation]
2-Hydroxy-6-oxo-6-(2-carboxyphenyl)-hexa-2,4-dienoate + H2O <=> Phthalate + 2-Hydroxy-2,4-pentadienoate

[Compounds]
  H2O (C00001, H2O)
  2-Hydroxy-2,4-pentadienoate (C00596, C5H6O3)
  Phthalate (C01606, C8H6O4)
  2-Hydroxy-6-oxo-6-(2-carboxyphenyl)-hexa-2,4-dienoate (C16264, C13H10O6)

[Substrate-product pairs]
  2-Hydroxy-2,4-pentadienoate / 2-Hydroxy-6-oxo-6-(2-carboxyphenyl)-hexa-2,4-dienoate (RC00753)
  Phthalate / 2-Hydroxy-6-oxo-6-(2-carboxyphenyl)-hexa-2,4-dienoate (RC00757)

[Pathways]
  Polycyclic aromatic hydrocarbon degradation (map00624)
  Metabolic pathways (map01100)
  Microbial metabolism in diverse environments (map01120)

[Enzymes]
  (EC 3.7.1.-)

[Orthologs]
  2-hydroxy-6-oxo-6-(2'-carboxyphenyl)-hexa-2,4-dienoate hydrolase (flnE, K14604)

[Comment]
  2-hydroxy-6-oxo-6-(2-carboxyphenyl)-hexa-2,4-dienoate hydrolase: FlnE
